MNXR183066: reaction in the MetaNetX namespace

Reaction: GDP (MNXM1103285) + (Gal)3 (Glc)1 (GlcNAc)2 (LFuc)2 (Cer)1 (MNXM163979) = GDP-L-fucose (MNXM1106004) + VI2Fuc-nLc6 (MNXM735742)
Not balanced or not checked.
Compounds:
- GDP (MNXM1103285; chebi:58189), C10H12N5O11P2, charge -3, SMILES NC1=NC2=C(N=CN2[C@@H]2O[C@H](COP(=O)([O-])OP(=O)([O-])[O-])[C@@H](O)[C@H]2O)C(=O)N1
- (Gal)3 (Glc)1 (GlcNAc)2 (LFuc)2 (Cer)1 (MNXM163979; biggM:fucfucgalacglcgal14acglcgalgluside_cho)
- GDP-L-fucose (MNXM1106004; seedM:cpd00272), C16H23N5O15P2, charge -2, SMILES C[C@@H]1O[C@@H](OP(=O)([O-])OP(=O)([O-])OC[C@H]2O[C@@H](N3C=NC4=C3N=C(N)NC4=O)[C@H](O)[C@@H]2O)[C@@H](O)[C@H](O)[C@@H]1O
- VI2Fuc-nLc6 (MNXM735742; seedM:cpd21557)

The same reaction in each source database:
- ModelSEED rxn39600: GDP-L-fucose + VI2Fuc-nLc6 = GDP + (Gal)3(Glc)1(GlcNAc)2(LFuc)2(Cer)1
